Nrn1 (MGI:MGI:1915654)
Organism: Mus musculus
Type: Gene Ontology causal activity model

Annotated activities:
- Nrn1 has identical protein binding; input Nrn1 [physical interaction: PMID 18265009]
- Nrn1 acts causally upstream of or within neuron projection extension [direct assay: PMID 18265009]
- Nrn1 acts causally upstream of or within axonogenesis [sequence orthology: PMID 11163266]
- Nrn1 has protein binding; input Nrn1l [physical interaction: PMID 18265009]
Other statements:
- Nrn1 (located in extracellular region) [direct assay: PMID 18265009]
- Nrn1 (located in plasma membrane) [direct assay: PMID 18265009]
- Nrn1 (part of AMPA glutamate receptor complex) [direct assay: PMID 22632720]